A KEGG ortholog group

## Functional classification
- KEGG Orthology (KO) > Not Included in Pathway or Brite > Unclassified: genetic information processing > Viral proteins

Name of this ortholog: Salmonella phage homing endonuclease
KEGG ortholog K27225
